Relations of Homo sapiens DAZ2 in Comparative Toxicogenomics Database, through Pathway Commons
This database curates links between chemicals and genes. Its gene-to-gene pairs are inferred by rule, often only because both genes are linked to the same chemical, so the cited papers may not show a direct effect.

DAZ2 is affected by 8-Br-cAMP [PMID 22079614]; CGP 52608 [PMID 28238834]; Manganese [PMID 17175027]; aflatoxin B1 [PMID 27153756]; bis(2-ethylhexyl) phthalate [PMID 31163220]; dioxygen [PMID 17175027]; manganese(II) chloride [PMID 17175027].
DAZ2 is in a complex with RORA.